MNXR198687: UDP-alpha-D-glucose:N-acetyl-alpha-D-glucosaminyl-diphospho-ditrans,octacis-undecaprenol beta-1,3-glucosyltransferase

Reaction: UDP (MNXM1102128) + beta-D-Glc-(1->3)-alpha-D-GlcNAc-di-trans,octa-cis-undecaprenyl diphosphate (MNXM1364287) + H(+) (MNXM1) = N-acetyl-alpha-D-glucosaminyl-di-trans,octa-cis-undecaprenyl diphosphate (MNXM1363754) + UDP-alpha-D-glucose (MNXM1364019)
Mass and charge balanced.
Compounds:
- UDP (MNXM1102128; chebi:58223), C9H11N2O12P2, charge -3, SMILES O=C1C=CN([C@@H]2O[C@H](COP(=O)([O-])OP(=O)([O-])[O-])[C@@H](O)[C@H]2O)C(=O)N1
- beta-D-Glc-(1->3)-alpha-D-GlcNAc-di-trans,octa-cis-undecaprenyl diphosphate (MNXM1364287; chebi:73986), C69H113NO17P2, charge -2, SMILES CC(=O)N[C@H]1[C@@H](OP(=O)([O-])OP(=O)([O-])OC/C=C(/C)CC/C=C(/C)CC/C=C(/C)CC/C=C(/C)CC/C=C(/C)CC/C=C(/C)CC/C=C(/C)CC/C=C(/C)CC/C=C(\C)CC/C=C(\C)CCC=C(C)C)O[C@H](CO)[C@@H](O)[C@@H]1O[C@@H]1O[C@H](CO)[C@@H](O)[C@H](O)[C@H]1O
- H(+) (MNXM1; mnx:PROTON), H, charge 1, SMILES [H+]
- N-acetyl-alpha-D-glucosaminyl-di-trans,octa-cis-undecaprenyl diphosphate (MNXM1363754; chebi:62959), C63H103NO12P2, charge -2, SMILES CC(=O)N[C@H]1[C@@H](OP(=O)([O-])OP(=O)([O-])OC/C=C(/C)CC/C=C(/C)CC/C=C(/C)CC/C=C(/C)CC/C=C(/C)CC/C=C(/C)CC/C=C(/C)CC/C=C(/C)CC/C=C(\C)CC/C=C(\C)CCC=C(C)C)O[C@H](CO)[C@@H](O)[C@@H]1O
- UDP-alpha-D-glucose (MNXM1364019; chebi:58885), C15H22N2O17P2, charge -2, SMILES O=C1C=CN([C@@H]2O[C@H](COP(=O)([O-])OP(=O)([O-])O[C@H]3O[C@H](CO)[C@@H](O)[C@H](O)[C@H]3O)[C@@H](O)[C@H]2O)C(=O)N1
EC numbers: 2.4.1.305 (UDP-Glc:alpha-D-GlcNAc-glucosaminyl-diphosphoundecaprenol beta-1,3-glucosyltransferase)

The same reaction in each source database:
- MetaCyc RXN-14559: UDP-alpha-D-glucose + alpha-D-GlcNAc-PP-Und => beta-D-Glc-(1->3)-alpha-D-GlcNAc-PP-Und + UDP + H+
- Rhea 36755: N-acetyl-alpha-D-glucosaminyl-di-trans,octa-cis-undecaprenyl diphosphate + UDP-alpha-D-glucose = beta-D-Glc-(1->3)-alpha-D-GlcNAc-di-trans,octa-cis-undecaprenyl diphosphate + UDP + H(+)
- ModelSEED rxn40232 (UDP-alpha-D-glucose:N-acetyl-alpha-D-glucosaminyl-diphospho-ditrans,octacis-undecaprenol beta-1,3-glucosyltransferase): UDP-glucose + Undecaprenyl diphospho N-acetyl-glucosamine = UDP + beta-D-Glc-(1->3)-alpha-D-GlcNAc-diphospho-ditrans,octacis-undecaprenol
- ModelSEED rxn45427: UDP-glucose + Undecaprenyl diphospho N-acetyl-glucosamine = UDP + beta-D-Glc-(1->3)-alpha-D-GlcNAc-diphospho-ditrans,octacis-undecaprenol
